Pathway figure: RANK/RANKL pathway in mammary gland physiology and breast cancer
Paper: Targeting the RANKL/RANK/OPG Axis for Cancer Therapy. Jie Ming, et al. Front Oncol. 2020;10:1283. PMC7426519, Figure 2
Candidate Homo sapiens genes, from OCR of the figure and alias matching: TNFSF11, TNFRSF11A, NFKB1, NFKB2, REL, RELA, RELB, CHUK, BRCA1

Caption: RANK/RANKL pathway in mammary gland physiology and breast cancer. (A) RANK is constitutively expressed on the membrane of luminal and basal epithelial cells including mammary stem cells (MaSCs). Stimulation with progesterone induces RANKL expression and secretion in progesterone receptor (PR)-positive luminal epithelial cells. RANKL binds in an autocrine fashion to RANK on luminal epithelial cells, which stimulates further RANKL expression, and in a paracrine fashion to RANK on basal epithelial cells, resulting in enhanced RANK expression on basal mammary epithelial cells and the activation of the IKKα-NFκB–cyclin D1 signaling axis to induce a variety of physiological responses necessary for mammary gland development. (B) Heterozygous BRCA1 mutation-carrying women can spontaneously lose the remaining wild-type BRCA1 gene from somatic mutation or epigenetic silencing. Subsequently, loss of BRCA1 protein can result in increased genomic instability, DNA damage, and genetic mutations (e.g., TP53). Progesterone, as well as synthetic progestins, up-regulate RANKL expression in PR+ luminal breast epithelial cells which stimulates RANK-mediated cell proliferation of adjacent progenitor cells as discussed in (A). Altogether, the genotoxic stress and amplified proliferation cues culminate in uncontrolled proliferation and the development of breast cancer.
